Left side:
- 4 x e(-) [electron]: CHEBI:10545
- 4 x H(+) [hydron] (inside): CHEBI:15378; formula H, charge 1; SMILES [H+]
- O2 [dioxygen] (inside): CHEBI:15379; formula O2, charge 0; SMILES O=O
Right side:
- 2 x H2O [water] (inside): CHEBI:15377; formula H2O, charge 0; SMILES O
Reaction SMILES (left to right): O=O.[H+].[H+].[H+].[H+]>>[H]O[H].[H]O[H]
Status: approved, transport across a membrane, chemically balanced.

Literature: PMID:19019148, PMID:1850294, PMID:3281937, PMID:15728392

These participants make up RHEA:54988: 4 e(-) + O2(in) + 4 H(+)(in) = 2 H2O(in)
Comment: RHEA:54988 part of RHEA:40527
